MNXR163914: reaction in the MetaNetX namespace

Reaction: urate (MNXM1105965) + a reduced two electron carrier (MNXM36) + O2 (MNXM735438) = (S)-5-hydroxyisourate (MNXM1137) + Acceptor (MNXM8975) + H2O (WATER)
Not balanced or not checked.
Compounds:
- urate (MNXM1105965; chebi:17775), C5H4N4O3, charge 0, SMILES O=C1NC(=O)C2=C(N1)NC(=O)N2
- a reduced two electron carrier (MNXM36; metacycM:Donor-H2), H4*, charge 0, SMILES [H][*]([H])([H])[H]
- O2 (MNXM735438; chebi:15379), O2, charge 0, SMILES O=O
- (S)-5-hydroxyisourate (MNXM1137; metacycM:5-HYDROXYISOURATE), C5H4N4O4, charge 0, SMILES O=C1N=C2NC(=O)N[C@@]2(O)C(=O)N1
- Acceptor (MNXM8975; keggC:C00028)
- H2O (WATER; mnx:WATER), H2O, charge 0, SMILES [H]O[H]
EC numbers: 1.14.99

The same reaction in each source database:
- MetaCyc RXN-18354: urate + a reduced two electron carrier + dioxygen => (S)-5-hydroxyisourate + an oxidized electron carrier + H2O
